Dehydrospermidine (cpd14584) in ModelSEED biochemistry

formula C7H20N3, charge 3, mass 145.0; SMILES [NH3+]CCC/C=[NH+]/CCC[NH3+]; InChIKey YAVLYBVKPXLZEQ-UXBLZVDNSA-Q

Synonyms: (E)-(4-aminobutylidene)(3-aminopropyl)amine; N-[(1E)-4-azaniumylbutylidene]propane-1,3-diaminium; dehydrospermidine (ambiguous)

KEGG C15853; MetaCyc CPD-14378; ChEBI 58732

Formed in:
- NAD + Spermidine <=> NADH + H+ + Dehydrospermidine (rxn07308, EC 2.5.1.46)
- 4-Aminobutanal + 1,3-Propanediamine => H2O + Dehydrospermidine (rxn58913)
Consumed in:
- [enzyme]-lysine + Dehydrospermidine <=> 1,3-Propanediamine + N-(4-Aminobutylidene)-[enzyme]-lysine (rxn07310, EC 2.5.1.46)
- Dehydrospermidine + Protein-L-lysine <=> 1,3-Propanediamine + N-4-aminobutylidene-enzyme-lysine (rxn23657)
- Dehydrospermidine + BCCP-monomers <=> 1,3-Propanediamine + N-4-aminobutylidene-enzyme-lysine (rxn42141)
- Dehydrospermidine + [deoxyhypusine synthase]-L-lysine <=> 1,3-Propanediamine + [deoxyhypusine synthase]-N-(4-aminobutylidene)-L-lysine (rxn53397)